Candidate Homo sapiens genes, from OCR of the figure and alias matching: PC, TH, GPI

Caption: The supraspinal locomotor network. This schematic drawing displays the supraspinal network for locomotor control. Cortical signals convey motor commands to the mesencephalic locomotor regions (MLR) via the basal ganglia, through the striato-pallidal and the striato-subthalamic-pallidal pathways, and via the hyper-direct pathway that directly links the SMA with the STN. Locomotor plans reach the MLR, which represents a cross-point of information coming from the basal ganglia and the cerebellum, and further descend to the pontomedullary reticular formation (PMRF) and to the spinal central pattern generators (CPGs). The investigated nodes are highlighted in yellow. The pathways of feedforward motor commands are displayed as red (activating) and blue (inhibiting) arrows, while those of sensory feedback are displayed as grey arrows. CRB = cerebellum; GPe = globus pallidus pars externa; GPi = globus pallidus pars interna; M1 = primary motor cortex; PC = parietal cortex; SN = substantia nigra; STR = striatum; TH = thalamus.
Paper: Freezing of gait in Parkinson’s disease reflects a sudden derangement of locomotor network dynamics. Nicoló G Pozzi, et al. Brain. 2019 Jul;142(7):2037-2050. PMC6598629, F1
Pathway figure: The supraspinal locomotor network
